MNXR203647: reaction in the MetaNetX namespace

Reaction: reduced [NADPH--hemoprotein reductase] (MNXM1090405) + 2 campesine B (MNXM1412240) + O2 (MNXM735438) = oxidized [NADPH--hemoprotein reductase] (MNXM1090406) + campesine F (MNXM1412244) + 2 H2O (WATER)
Not balanced or not checked.
Compounds:
- reduced [NADPH--hemoprotein reductase] (MNXM1090405; rheaG:11964)
- campesine B (MNXM1412240; chebi:232510), C17H26N3, charge 1, SMILES CC(C)[C@H]1CN[C@@H](CC2=CNC3=C2C=CC=C3)C[NH+]1C
- O2 (MNXM735438; chebi:15379), O2, charge 0, SMILES O=O
- oxidized [NADPH--hemoprotein reductase] (MNXM1090406; rheaG:11965)
- campesine F (MNXM1412244; chebi:232514), C34H50N6, charge 2, SMILES CC(C)[C@H]1CN2C(C[NH+]1C)CC13C4=CC=CC=C4N[C@@H]1N1C[C@H](C(C)C)[NH+](C)C[C@@H]1CC31C3=CC=CC=C3N[C@H]21
- H2O (WATER; mnx:WATER), H2O, charge 0, SMILES [H]O[H]

The same reaction in each source database:
- Rhea 82835: 2 campesine B + reduced [NADPH--hemoprotein reductase] + O2 = campesine F + oxidized [NADPH--hemoprotein reductase] + 2 H2O + H(+)
